DUMP biosynthesis in Methanobrevibacter smithii (strain ATCC 35061 / DSM 861 / OCM 144 / PS)

Class: Pyrimidine metabolism

Sub-pathway: dUMP from dCTP
Step 1 of 1: dCTP deaminase, dUMP-forming, gene dcd (Msm_0402), UniProt A5UK79, EC 3.5.4.30
  dCTP + 2 H2O = dUMP + NH4(+) + diphosphate [RHEA:19205]
  Evidence for the pathway: by sequence model
